T 0070907
Homo sapiens, Comparative Toxicogenomics Database, MeSH C458508

T 0070907 results in decreased expression of mRNA:
- CEBPA, CIDEC, FABP4, LPL, PPARG (PMID 29787037)
- ABCG2, GCM1 (PMID 27879033)

T 0070907 results in decreased expression of protein:
- ABCG2 (PMID 27879033)

T 0070907 binds to protein:
- PPARG (PMID 30382123)

T 0070907 results in decreased activity of protein:
- PPARG (PMID 23108036)

Interactions in context:
- Rosiglitazone inhibits the reaction [T 0070907 results in decreased expression of ABCG2 mRNA] (PMID 27879033)
- T 0070907 affects the reaction [avobenzone promotes the reaction [[Dexamethasone co-treated with 1-Methyl-3-isobutylxanthine co-treated with INS protein] results in increased secretion of ADIPOQ protein]] (PMID 31016361)
- T 0070907 inhibits the reaction [[Dexamethasone co-treated with 1-Methyl-3-isobutylxanthine co-treated with INS protein] results in increased secretion of ADIPOQ protein] (PMID 31016361)
- T 0070907 inhibits the reaction [Pioglitazone promotes the reaction [[Dexamethasone co-treated with 1-Methyl-3-isobutylxanthine co-treated with INS protein] results in increased secretion of ADIPOQ protein]] (PMID 31016361)
- T 0070907 inhibits the reaction [Rosiglitazone results in increased expression of ADIPOQ mRNA] (PMID 30382123)
- T 0070907 promotes the reaction [Arsenic results in decreased expression of ADIPOQ protein] (PMID 23108036)
- T 0070907 inhibits the reaction [2,2',4,4'-tetrabromodiphenyl ether results in increased expression of CD36 mRNA] (PMID 35575305)
- T 0070907 inhibits the reaction [2,2',4,4'-tetrabromodiphenyl ether results in increased expression of CD36 protein] (PMID 35575305)
- T 0070907 inhibits the reaction [candesartan results in increased expression of CD36 mRNA] (PMID 22124178)
- T 0070907 inhibits the reaction [Losartan results in increased expression of CD36 mRNA] (PMID 22124178)
- T 0070907 inhibits the reaction [Telmisartan results in increased expression of CD36 mRNA] (PMID 22124178)
- T 0070907 inhibits the reaction [Troglitazone results in increased expression of CD36 mRNA] (PMID 22124178)
- T 0070907 inhibits the reaction [di-n-butyltin results in increased expression of CEBPA mRNA] (PMID 29787037)
- T 0070907 inhibits the reaction [Rosiglitazone results in increased expression of CEBPA mRNA] (PMID 29787037, 30382123)
- T 0070907 inhibits the reaction [tributyltin results in increased expression of CEBPA mRNA] (PMID 29787037)
- T 0070907 inhibits the reaction [di-n-butyltin results in increased expression of CIDEC mRNA] (PMID 29787037)
- T 0070907 inhibits the reaction [Rosiglitazone results in increased expression of CIDEC mRNA] (PMID 29787037)
- T 0070907 inhibits the reaction [tributyltin results in increased expression of CIDEC mRNA] (PMID 29787037)
- T 0070907 inhibits the reaction [Dronabinol inhibits the reaction [1-Methyl-4-phenylpyridinium results in decreased expression of COX4I1 protein]] (PMID 27366949)
- T 0070907 inhibits the reaction [2,2',4,4'-tetrabromodiphenyl ether results in increased expression of FABP4 mRNA] (PMID 35575305)
- T 0070907 inhibits the reaction [2,2',4,4'-tetrabromodiphenyl ether results in increased expression of FABP4 protein] (PMID 35575305)
- T 0070907 inhibits the reaction [di-n-butyltin results in increased expression of FABP4 mRNA] (PMID 29787037)
- T 0070907 inhibits the reaction [[Rosiglitazone co-treated with 1-Methyl-3-isobutylxanthine co-treated with Dexamethasone co-treated with Indomethacin co-treated with INS protein] results in increased expression of FABP4 mRNA] (PMID 23086663)
- T 0070907 inhibits the reaction [Rosiglitazone results in increased expression of FABP4 mRNA] (PMID 29787037)
- T 0070907 inhibits the reaction [tributyltin results in increased expression of FABP4 mRNA] (PMID 29787037)
- T 0070907 inhibits the reaction [[triflumizol co-treated with 1-Methyl-3-isobutylxanthine co-treated with Dexamethasone co-treated with Indomethacin co-treated with INS protein] results in increased expression of FABP4 mRNA] (PMID 23086663)
- T 0070907 inhibits the reaction [ciglitazone inhibits the reaction [[Tetradecanoylphorbol Acetate co-treated with Calcium Ionophores] results in increased secretion of IL2 protein]] (PMID 21511917)
- T 0070907 inhibits the reaction [glyceryl 2-arachidonate metabolite inhibits the reaction [[Tetradecanoylphorbol Acetate co-treated with Calcium Ionophores] results in increased secretion of IL2 protein]] (PMID 21511917)
- T 0070907 promotes the reaction [[Tetradecanoylphorbol Acetate co-treated with Calcium Ionophores] results in increased secretion of IL2 protein] (PMID 21511917)
- T 0070907 inhibits the reaction [[Rosiglitazone co-treated with 1-Methyl-3-isobutylxanthine co-treated with Dexamethasone co-treated with Indomethacin co-treated with INS protein] results in increased expression of LEP mRNA] (PMID 23086663)
- T 0070907 inhibits the reaction [[Rosiglitazone co-treated with 1-Methyl-3-isobutylxanthine co-treated with Dexamethasone co-treated with Indomethacin co-treated with INS protein] results in increased expression of LPL mRNA] (PMID 23086663)
- T 0070907 inhibits the reaction [[triflumizol co-treated with 1-Methyl-3-isobutylxanthine co-treated with Dexamethasone co-treated with Indomethacin co-treated with INS protein] results in increased expression of LEP mRNA] (PMID 23086663)
- T 0070907 inhibits the reaction [[triflumizol co-treated with 1-Methyl-3-isobutylxanthine co-treated with Dexamethasone co-treated with Indomethacin co-treated with INS protein] results in increased expression of LPL mRNA] (PMID 23086663)
- T 0070907 inhibits the reaction [di-n-butyltin results in increased expression of LPL mRNA] (PMID 29787037)
- T 0070907 inhibits the reaction [Rosiglitazone results in increased expression of LPL mRNA] (PMID 29787037, 30382123)
- T 0070907 inhibits the reaction [tributyltin results in increased expression of LPL mRNA] (PMID 29787037)
- [T 0070907 binds to PPARG protein] which results in decreased susceptibility to Rosiglitazone (PMID 30382123)
- T 0070907 inhibits the reaction [di-n-butyltin results in increased expression of PPARG mRNA] (PMID 29787037)
- T 0070907 inhibits the reaction [glyceryl 2-arachidonate metabolite results in increased expression of PPARG mRNA] (PMID 21511917)
- T 0070907 inhibits the reaction [Rosiglitazone results in increased activity of PPARG protein] (PMID 30382123)
- T 0070907 inhibits the reaction [Rosiglitazone results in increased expression of PPARG mRNA] (PMID 21354099)
- T 0070907 inhibits the reaction [Rosiglitazone results in increased expression of PPARG mRNA alternative form] (PMID 30382123)
- T 0070907 inhibits the reaction [tributyltin results in increased expression of PPARG mRNA] (PMID 29787037)
- T 0070907 promotes the reaction [Arsenic results in decreased expression of PPARG protein] (PMID 23108036)
- T 0070907 inhibits the reaction [Dronabinol inhibits the reaction [1-Methyl-4-phenylpyridinium results in decreased expression of PPARGC1A protein]] (PMID 27366949)
- T 0070907 inhibits the reaction [Rosiglitazone results in increased expression of TFAP2A mRNA] (PMID 30382123)
- T 0070907 inhibits the reaction [candesartan inhibits the reaction [Lipopolysaccharides results in increased expression of TNF mRNA]] (PMID 22124178)
- T 0070907 inhibits the reaction [Losartan inhibits the reaction [Lipopolysaccharides results in increased expression of TNF mRNA]] (PMID 22124178)
- T 0070907 inhibits the reaction [Telmisartan inhibits the reaction [Lipopolysaccharides results in increased expression of TNF mRNA]] (PMID 22124178)
- T 0070907 inhibits the reaction [Telmisartan inhibits the reaction [Lipopolysaccharides results in increased secretion of TNF protein]] (PMID 22124178)
- T 0070907 inhibits the reaction [Troglitazone inhibits the reaction [Lipopolysaccharides results in increased expression of TNF mRNA]] (PMID 22124178)
- T 0070907 inhibits the reaction [Troglitazone inhibits the reaction [Lipopolysaccharides results in increased secretion of TNF protein]] (PMID 22124178)

Effects on cell and tissue processes:
- T 0070907 inhibits the reaction [bisphenol A results in increased apoptotic process], in Insulin-Secreting Cells, Cell Line, Transformed (PMID 35563431)
- T 0070907 inhibits the reaction [di-n-butyltin results in increased lipid biosynthetic process], in Bone Marrow, Mesenchymal Stem Cells (PMID 29787037)
- T 0070907 inhibits the reaction [Rosiglitazone results in increased lipid biosynthetic process], in Bone Marrow, Mesenchymal Stem Cells (PMID 29787037)
- T 0070907 inhibits the reaction [tributyltin results in increased lipid biosynthetic process], in Bone Marrow, Mesenchymal Stem Cells (PMID 29787037)
- T 0070907 results in decreased lipid biosynthetic process, in Bone Marrow, Mesenchymal Stem Cells (PMID 29787037)
- T 0070907 inhibits the reaction [[Palmitic Acid co-treated with Oleic Acid] promotes the reaction [2,2',4,4'-tetrabromodiphenyl ether results in increased lipid droplet formation]], in THP-1 Cells, Macrophages (PMID 35575305)
- T 0070907 inhibits the reaction [2,2',4,4'-tetrabromodiphenyl ether results in increased lipid import into cell], in THP-1 Cells, Macrophages (PMID 35575305)
- T 0070907 inhibits the reaction [[Palmitic Acid co-treated with Oleic Acid] promotes the reaction [2,2',4,4'-tetrabromodiphenyl ether results in increased macrophage derived foam cell differentiation]], in THP-1 Cells, Macrophages (PMID 35575305)
- T 0070907 inhibits the reaction [Rosiglitazone inhibits the reaction [[Ascorbic Acid co-treated with beta-glycerophosphoric acid co-treated with Dexamethasone co-treated with INS protein] results in increased positive regulation of bone development]], in Mesenchymal Stem Cells, Cells, Cultured (PMID 25932594)
- T 0070907 promotes the reaction [[Ascorbic Acid co-treated with beta-glycerophosphoric acid co-treated with Dexamethasone co-treated with INS protein] results in increased positive regulation of bone development], in Mesenchymal Stem Cells, Cells, Cultured (PMID 25932594)
- T 0070907 inhibits the reaction [[Rosiglitazone co-treated with INS protein co-treated with 1-Methyl-3-isobutylxanthine co-treated with Glucose] results in increased triglyceride biosynthetic process], in 3T3-L1 Cells (PMID 29127035)
